RNA-DNA-hybrids (cpd28039) in ModelSEED biochemistry

formula C30H42O41P8R10, charge -8; SMILES *OP(=O)([O-])OC[C@H]1O[C@@H](*)C[C@@H]1OP(=O)([O-])OC[C@H]1O[C@@H](*)C[C@@H]1OP(=O)([O-])OC[C@H]1O[C@@H](*)C[C@@H]1OP(=O)([O-])O*.*OP(=O)([O-])OC[C@H]1O[C@@H](*)[C@H](O)[C@@H]1OP(=O)([O-])OC[C@H]1O[C@@H](*)[C@H](O)[C@@H]1OP(=O)([O-])OC[C@H]1O[C@@H](*)[C@H](O)[C@@H]1OP(=O)([O-])O*

Synonyms: a RNA-DNA hybrid

MetaCyc RNA-DNA-hybrids

Consumed in:
- H2O + RNA-DNA-hybrids <=> DNA-Holder + RNA-Fragments (rxn17796, EC 3.1.13.2)
- H2O + RNA-DNA-hybrids <=> DNA-Holder + Nucleoside-Monophosphates (rxn17833, EC 3.1.26.4)
- RNA-DNA-hybrids <=> DNA-Holder + RNA-Holder (rxn21432, EC 3.1.26.13)
- H2O + RNA-DNA-hybrids <=> DNA-Holder + RNA-Holder (rxn46265, EC 3.1.26.13)